RHEA:66452: 1-(9Z-octadecenoyl)-sn-glycero-3-phosphate + NADP(+) = 1-(9Z)-octadecenoylglycerone 3-phosphate + NADPH + H(+)

Left side:
- 1-(9Z-octadecenoyl)-sn-glycero-3-phosphate [1-oleoyl-sn-glycero-3-phosphate(2−)]: CHEBI:74544; formula C21H39O7P, charge -2; SMILES CCCCCCCC/C=C\CCCCCCCC(=O)OC[C@@H](O)COP(=O)([O-])[O-]
- NADP(+) [NADP(3−)]: CHEBI:58349; formula C21H25N7O17P3, charge -3; SMILES NC(=O)c1ccc[n+]([C@@H]2O[C@H](COP(=O)([O-])OP(=O)([O-])OC[C@H]3O[C@@H](n4cnc5c(N)ncnc54)[C@H](OP(=O)([O-])[O-])[C@@H]3O)[C@@H](O)[C@H]2O)c1
Right side:
- 1-(9Z)-octadecenoylglycerone 3-phosphate [1-oleoylglycerone 3-phosphate(2−)]: CHEBI:77492; formula C21H37O7P, charge -2; SMILES CCCCCCCC/C=C\CCCCCCCC(=O)OCC(=O)COP(=O)([O-])[O-]
- NADPH [NADPH(4−)]: CHEBI:57783; formula C21H26N7O17P3, charge -4; SMILES NC(=O)C1=CN([C@@H]2O[C@H](COP(=O)([O-])OP(=O)([O-])OC[C@H]3O[C@@H](n4cnc5c(N)ncnc54)[C@H](OP(=O)([O-])[O-])[C@@H]3O)[C@@H](O)[C@H]2O)C=CC1
- H(+) [hydron]: CHEBI:15378; formula H, charge 1; SMILES [H+]
Reaction SMILES (left to right): CCCCCCCC/C=C\CCCCCCCC(=O)OC[C@@H](O)COP(=O)([O-])[O-].NC(=O)C1=CC=C[N+]([C@@H]2O[C@H](COP(=O)([O-])OP(=O)([O-])OC[C@H]3O[C@@H](N4C=NC5=C4N=CN=C5N)[C@H](OP(=O)([O-])[O-])[C@@H]3O)[C@@H](O)[C@H]2O)=C1>>CCCCCCCC/C=C\CCCCCCCC(=O)OCC(=O)COP(=O)([O-])[O-].NC(=O)C1=CN([C@@H]2O[C@H](COP(=O)([O-])OP(=O)([O-])OC[C@H]3O[C@@H](N4C=NC5=C4N=CN=C5N)[C@H](OP(=O)([O-])[O-])[C@@H]3O)[C@@H](O)[C@H]2O)C=CC1.[H+]
Status: approved, chemically balanced.
Gene Ontology function: GO:0000140 acylglycerone-phosphate reductase (NADP+) activity
Cross-references: MetaCyc RXN-15046
Specific form of: a 1-O-alkylglycerone 3-phosphate + NADPH + H(+) = a 1-O-alkyl-sn-glycero-3-phosphate + NADP(+) (RHEA:36175)

Literature: PMID:10049376
